Pathway figure: Thermoregulatory Dysfunction in Parkinson’s Disease: Mechanisms, Implications, and Therapeutic Perspectives
Paper: Thermoregulatory Dysfunction in Parkinson’s Disease: Mechanisms, Implications, and Therapeutic Perspectives. Zechariah S. Pressnell, et al. Cells. 2025 Dec;14(23). PMC12691499, F1

Caption: Normal Thermoregulatory Pathway
